Curated chemical-gene interactions, Comparative Toxicogenomics Database
Organism: Homo sapiens

The compound results in decreased expression of mRNA:
- MMP1, MMP2, MMP3, MMP9, PLA2G2A (PMID 19765281)

The compound results in decreased secretion of protein:
- TNF (PMID 19765281)

Interactions in context:
- the compound inhibits the reaction [IL1B protein results in increased expression of MMP1 mRNA] (PMID 19765281)
- the compound inhibits the reaction [IL1B protein results in increased expression of MMP2 mRNA] (PMID 19765281)
- the compound inhibits the reaction [IL1B protein results in increased expression of MMP3 mRNA] (PMID 19765281)
- the compound inhibits the reaction [IL1B protein results in increased expression of MMP9 mRNA] (PMID 19765281)
- the compound inhibits the reaction [IL1B protein results in increased expression of PLA2G2A mRNA] (PMID 19765281)
- the compound inhibits the reaction [IL1B protein results in increased secretion of MMP1 protein] (PMID 19765281)
- the compound inhibits the reaction [IL1B protein results in increased secretion of MMP2 protein] (PMID 19765281)
- the compound inhibits the reaction [IL1B protein results in increased secretion of MMP3 protein] (PMID 19765281)
- the compound inhibits the reaction [IL1B protein results in increased secretion of MMP9 protein] (PMID 19765281)
- the compound inhibits the reaction [IL1B protein results in increased secretion of PLA2G2A protein] (PMID 19765281)

Effects on cell and tissue processes:
- the compound inhibits the reaction [IL1B protein results in increased positive regulation of p38MAPK cascade], in Synovial Membrane, Fibroblasts, Cells, Cultured (PMID 19765281)

Compound: Phospholipase A2 Inhibitors (MeSH D064801)
